Regulated entity: STARD9
Type: protein
Organism: Homo sapiens
Identifier: Q9P2P6
Protein name: StAR-related lipid transfer protein 9

Curated causal relations that act on it:
PLK1 (Serine/threonine-protein kinase PLK1) destabilizes STARD9 by phosphorylation at Ser312 (SVSNGGDsGILSSPS).
  Evidence (PMID 25501367; Homo sapiens): NI indicates the noninduced control. (B) Plk1 phosphorylates STARD9-motor domain at serine 312.